Organism: Homo sapiens
Assembly: Heterotetramer

Components:
1. PSEN1 processed chain (Presenilin-1, UniProt P49768-PRO_0000025591), 1 copy
2. PSEN1 processed chain (Presenilin-1, UniProt P49768-PRO_0000236055), 1 copy
3. NCSTN (Nicastrin, UniProt Q92542), 1 copy
4. APH1A (Gamma-secretase subunit APH-1A, UniProt Q96BI3), 1 copy
5. PSENEN (Gamma-secretase subunit PEN-2, UniProt Q9NZ42), 1 copy

Disease: Early-onset autosomal dominant Alzheimer disease [MONDO:0015140]: Mutations in PSEN1 have established a role for this complex in a familial early-onset form of Alzheimer disease.
EC: 3.4.23
Reactome: R-HSA-157343
PDB structures: 5A63, 5FN5, 5FN4, 5FN3, 5FN2
EMDB maps: EMD-3239, EMD-3237, EMD-3238, EMD-3240, EMD-3061
Evidence: physical interaction evidence used in manual assertion (ECO:0000353); intact:EBI-16170479
References: PMID 15274632, PMID 10206645, PMID 26280335

Complex: Gamma-secretase complex, APH1A-PSEN1 variant
Complex Portal accession: CPX-2176

Integral membrane aspartyl protease which performs the intramembrane cleavage of integral membrane proteins such as Notch receptors, clearing the anchors of type-I membrane proteins left in the membrane after shedding of their ectodomain. Cleaves proteins consisting of a single hydrophobic transmembrane helix and with a remaining ectodomain of limited length. Responsible for generating the carboxyl terminus of the amyloid beta-protein (Abeta) from the amyloid protein precursor, APP (P05067).

Properties: Consists of a transmembrane horseshoe-shaped structure with PSEN1 and APH1A located at the centre. The heavily glycosylated ectodomain of NCSTN constitutes the bulk of the extracellular region of the complex. This directly interacts with two ends of the horseshoe and is thought to play a role in substrate recognition. APH1A has been proposed to play a scaffolding role. PSENEN is essential for proteolytic activity of the mature complex, and facilitates auto-proteolysis of PSEN1 in a long cytosolic loop between its sixth and seventh transmembrane helix. Four variants of this complex exist, with the APH1A-PSEN1 variant (CPX-2176) being the most abundant. There is some evidence for substrate specificity between the variants.

Gene Ontology: endoplasmic reticulum membrane (GO:0005789); plasma membrane (GO:0005886); aspartic endopeptidase activity, intramembrane cleaving (GO:0042500); membrane protein intracellular domain proteolysis (GO:0031293); amyloid precursor protein catabolic process (GO:0042987); Notch receptor processing (GO:0007220); gamma-secretase complex (GO:0070765)